Pathway figure: Protective effect of HDH against IAV via activation of the innate immune system
Paper: Hovenia dulcis Thunb. Honey Exerts Antiviral Effect Against Influenza A Virus Infection Through Mitochondrial Stress-Mediated Enhancement of Innate Immunity. Eun-Bin Kwon, et al. Antioxidants (Basel). 2025 Jan;14(1). PMC11761272, F6
Candidate Homo sapiens genes, from OCR of the figure and alias matching: IFNAR1, IFNAR2, JAK1, TYK2, STAT1, STAT2, IRF9, CGAS, ISG20, IRF3, SIRT3

Caption: Protective effect of HDH against IAV via activation of the innate immune system. HDH enhances the secretion of IFN-β though the cGAS-STING pathway. Additionally, HDH suppresses viral infection by increasing antiviral signaling pathways and reduces reactive oxygen species levels increased by viral infection
